# ATP5G2, ATP synthase, H+ transporting, mitochondrial Fo complex, subunit C2 (subunit 9) (Homo sapiens)

Lipid-related gene in the LIPID MAPS Proteome Database (LMP000536). Gene ID 517. UniProt Q06055.

Synonyms: ATP5A
Map Location: 12q13.13
Summary: This gene encodes a subunit of mitochondrial ATP synthase. Mitochondrial ATP synthase catalyzes ATP synthesis, utilizing an electrochemical gradient of protons across the inner membrane during oxidative phosphorylation. ATP synthase is composed of two linked multi-subunit complexes: the soluble catalytic core, F1, and the membrane-spanning component, Fo, comprising the proton channel. The catalytic portion of mitochondrial ATP synthase consists of 5 different subunits (alpha, beta, gamma, delta, and epsilon) assembled with a stoichiometry of 3 alpha, 3 beta, and single representatives of the gamma, delta, and epsilon subunits. The proton channel likely has nine subunits (a, b, c, d, e, f, g, F6 and 8). There are three separate genes which encode subunit c of the proton channel and they specify precursors with different import sequences but identical mature proteins. The protein encoded by this gene is one of three precursors of subunit c. Alternatively spliced transcript variants encoding different isoforms have been identified. This gene has multiple pseudogenes. [provided by RefSeq, Jun 2010]
Function: Mitochondrial membrane ATP synthase (F(1)F(0) ATP synthase or Complex V) produces ATP from ADP in the presence of a proton gradient across the membrane which is generated by electron transport complexes of the respiratory chain. F-type ATPases consist of two structural domains, F(1) - containing the extramembraneous catalytic core and F(0) - containing the membrane proton channel, linked together by a central stalk and a peripheral stalk. During catalysis, ATP synthesis in the catalytic domain of F(1) is coupled via a rotary mechanism of the central stalk subunits to proton translocation. Part of the complex F(0) domain. A homomeric c-ring of probably 10 subunits is part of the complex rotary element.
Similarity: Belongs to the ATPase C chain family.
Subcellular Location: Mitochondrion membrane; Multi-pass membrane protein.
Subunit: F-type ATPases have 2 components, CF(1) - the catalytic core - and CF(0) - the membrane proton channel. CF(1) has five subunits: alpha(3), beta(3), gamma(1), delta(1), epsilon(1). CF(0) has three main subunits: a, b and c.
KEGG pathways: Alzheimer's disease; Huntington's disease; Parkinson's disease
GO function: hydrogen ion transmembrane transporter activity (IEA); lipid binding (IEA); transporter activity (NAS)
GO process: ATP hydrolysis coupled proton transport (IEA); ATP synthesis coupled proton transport (IEA); response to ethanol (IEA)
GO component: integral component of membrane (IEA); mitochondrial proton-transporting ATP synthase complex (TAS); proton-transporting ATP synthase complex, coupling factor F(o) (IEA)
Domains: ATPase, F0 complex, subunit C; ATPase, F0 complex, subunit C, DCCD-binding site; V-ATPase proteolipid subunit C-like domain